MAP3K2: innate immunity interactions
Curated in InnateDB. Organism: Homo sapiens.

Complex of 3 interactors (physical association). gst pull down, fibroblast, kidney cell line, PMID 10713157
IKBKG interacts with MAP3K2 (physical association). protein array, PMID 20098747
MAP2K4 physically interacts with MAP3K2 (physical interaction). gst pull down, fibroblast, kidney cell line, PMID 10713157; enzymatic study, PMID 17906693; enzymatic study, PMID 9162092
MAP2K7 physically interacts with MAP3K2 (physical interaction). gst pull down, fibroblast, kidney cell line, PMID 10713157; enzymatic study, PMID 24975362; unspecified method, PMID 12659851
MAP3K2 interacts with MAPKAP1 (physical association). anti tag coimmunoprecipitation, kidney cell line, PMID 15988011
Phosphorylation of Map2k4 by MAP3K2 (phosphorylation; MAP3K2 as enzyme, Map2k4 as enzyme target). in-gel kinase assay, kidney cell line, PMID 11343802
Phosphorylation of MAP3K2 by MAP3K2 (phosphorylation; MAP3K2 as enzyme, MAP3K2 as enzyme target). in-gel kinase assay, kidney cell line, PMID 11343802